Data on one enzyme class from the literature (BRENDA)

Natural substrates and products:
- S-adenosyl-L-methionine + guanine1370 in 16S rRNA -> S-adenosyl-L-homocysteine + 2'-O-methylguanine1370 in 16S rRNA; Homo sapiens [Lee 2014]

Function:
- physiological function (MRM2 and MRM3 are responsible for modification of nucleotides of the 16S rRNA A-loop, an essential component of the peptidyl transxadferase center. Inactivation of MRM2 or MRM3 in human cells by RNA interference results in respiratory incompetence as a consequence of diminished mitochondrial translation. Ineffective translation in MRM2- and MRM3-depleted cells results from aberxadrant assembly of the large subunit of the mitochondrial ribosome); Homo sapiens [Rorbach 2014]
- physiological function (knockdown of MRM3 significantly increases accessibility of 16 S rRNA to DNAzyme cleavage at residue G1370); Homo sapiens [Lee 2014]

Localisation:
- mitochondrion; Homo sapiens [Lee 2014, Rorbach 2014]

Source tissue:
- HEK-293 cell; Homo sapiens [Lee 2014]
- HeLa cell; Homo sapiens [Lee 2014]

Cloning:
- expression in HeLa cell; Homo sapiens [Rorbach 2014]

Enzyme: EC 2.1.1.B124: 16S rRNA (guanine1370-2'-O)-methyltransferase.
Protein:
- MRM3 (Q9HC36); Homo sapiens [Lee 2014, Rorbach 2014]
Names used:
- MRM3; Homo sapiens [Rorbach 2014]
- RMTL1; Homo sapiens [Rorbach 2014]
- RNMTL1; Homo sapiens [Rorbach 2014]

References:
[Lee 2014] Lee, K.W.; Bogenhagen, D.F. Assignment of 2'-O-methyltransferases to modification sites on the mammalian mitochondrial large subunit 16 S ribosomal RNA (rRNA) (2014), J. Biol. Chem., 289, 24936-24942 .
[Rorbach 2014] Rorbach, J.; Boesch, P.; Gammage, PÖ.A.; Nicholls, T.J.J.; Pearce, S.F.; Patel, D.; Hauser, A.; Perocchi, F.; Minczuk, M. MRM2 and MRM3 are involved in biogenesis of the large subunit of the mitochondrial ribosome (2014), Mol. Biol. Cell, 25, 2542-55 /.